Pathway figure: Multiple Smad phosphoisoforms exist
Paper: Smad phosphoisoform signaling specificity: the right place at the right time. Koichi Matsuzaki. Carcinogenesis. 2011 Nov;32(11):1578-1588. PMC3204345, F1

Caption: Multiple Smad phosphoisoforms exist. (A) The canonical TGF-β and Ras-activated MAPK pathways. Following phosphorylation (p) of their C-termini by TβRI, Smad2 and Smad3 partner with the common mediator Smad4 and translocate to the nucleus. TGF-β also activates the Ras/MAPK pathway; the MAPK pathway induces the phosphorylation of a variety of TFs that co-operate with nuclear Smads in mediating TGF-β-induced transcriptional responses. SBE, Smad-binding element; TBE, transcription factor-binding element. (B) Schematic representation of phosphorylation sites in Smad2 and Smad3. Catalytically, active TβRI phosphorylates COOH-tail serine residues. ERK, JNK, p38 MAPK and CDK4 alternatively phosphorylate Smad2/3 at specific sites in their middle linker regions as lines indicate. Several other kinases such as glycogen synthase kinase-3β also phosphorylate Smad2/3 at the specific sites in the linker segments. (C) Three Smad phosphoisoform types: pSmad2C and pSmad3C; pSmad2L and pSmad3L and pSmad2L/C and pSmad3L/C. TβRI and Ras-associated kinases differentially phosphorylate Smad2/3 to create three phosphorylated forms (phosphoisoforms): C-terminally phosphorylated Smad2/3 (pSmad2C and pSmad3C); linker phosphorylated Smad2/3 (pSmad2L and pSmad3L) and dually phosphorylated Smad2/3 (pSmad2L/C and pSmad3L/C). Except for cytoplasmic localization of pSmad2L, the other phosphoisoforms localize to cell nuclei.
